Relations of Homo sapiens ZNF805 in Comparative Toxicogenomics Database, through Pathway Commons
This database curates links between chemicals and genes. Its gene-to-gene pairs are inferred by rule, often only because both genes are linked to the same chemical, so the cited papers may not show a direct effect.

ZNF805 has its expression controlled by NOG [PMID 27188386].
ZNF805 is affected by Copper [PMID 20971185]; benzo[a]pyrene [PMID 27901495]; bisphenol A [PMID 27685785]; cyclosporin A [PMID 25562108, 27989131]; dorsomorphin [PMID 27188386]; doxorubicin [PMID 29803840]; ethyl methanesulfonate [PMID 23649840]; leflunomide [PMID 28988120]; methyl methanesulfonate [PMID 23649840]; methylmercury chloride [PMID 28001369]; paracetamol [PMID 21420995]; sunitinib [PMID 31533062]; urethane [PMID 28818685]; valproic acid [PMID 23179753, 25979313, 26272509, 27188386]; vorinostat [PMID 27188386].